TPH1
Organism: Homo sapiens
Identifier: P17752
Protein name: Tryptophan 5-hydroxylase 1

Regulation collected from pathway and interaction resources:
PRKACA (cAMP-dependent protein kinase catalytic subunit alpha) activates TPH1 [HPRD, PhosphoPoint, PhosphoSite, SIGNOR, iPTMnet, phosphoELM; PMID 9109552, 9334190]
Signalling regulators without a cited paper, each activates TPH1: CRH, PRL [Wang]
Signalling regulators without a cited paper, each acts on TPH1: PRKX, PRKY [HPRD, phosphoELM]
MITF (Microphthalmia-associated transcription factor) induces transcription of TPH1 [ExTRI, TFactS; PMID 12220516, 1999537, 9558376]
ASCL1 (Achaete-scute homolog 1) represses transcription of TPH1 [ExTRI, TRRUST, DoRothEA confidence D; PMID 15870121, 19744316]
NFYB (Nuclear transcription factor Y subunit beta) induces transcription of TPH1 [TRRUST, DoRothEA confidence D; PMID 9645961]
Transcription factors without a cited paper, each induces transcription of TPH1: FEV [TFactS]
Phosphorylation at Ser58 by PRKACA [HPRD, KEA, PhosphoSite, SIGNOR, phosphoELM; PMID 9109552]; PRKX [HPRD, phosphoELM]; PRKY [HPRD, phosphoELM]
Phosphorylation at Ser260 by PRKACA [PhosphoSite]

Intercellular roles and location: extracellular, intracellular, receptor